MNXR169037: reaction in the MetaNetX namespace

Reaction: 2-oxoglutarate (MNXM1368744) + (S)-3-amino-3-phenylpropanoate (MNXM97156) = 3-oxo-3-phenylpropanoate (MNXM3171) + L-glutamate (MNXM741173)
Mass and charge balanced.
Compounds:
- 2-oxoglutarate (MNXM1368744; chebi:16810), C5H4O5, charge -2, SMILES O=C([O-])CCC(=O)C(=O)[O-]
- (S)-3-amino-3-phenylpropanoate (MNXM97156; chebi:68506), C9H11NO2, charge 0, SMILES [NH3+][C@@H](CC(=O)[O-])C1=CC=CC=C1
- 3-oxo-3-phenylpropanoate (MNXM3171; chebi:22731), C9H7O3, charge -1, SMILES O=C([O-])CC(=O)C1=CC=CC=C1
- L-glutamate (MNXM741173; chebi:29985), C5H8NO4, charge -1, SMILES [NH3+][C@@H](CCC(=O)[O-])C(=O)[O-]

The same reaction in each source database:
- Rhea 47320: (S)-3-amino-3-phenylpropanoate + 2-oxoglutarate = 3-oxo-3-phenylpropanoate + L-glutamate
